(Gal)3 (Glc)2 (Lgro-manHep)4 (gro-manHep)1
KEGG glycan G11449

## Properties
- Mass: 1789.6
- Composition: (Gal)3 (Glc)2 (Lgro-manHep)4 (gro-manHep)1

## Cross-references
- GlyTouCan: G99980CB
- JCGGDB: JCGG-STR015576

## References
- Mansson M et al. Structural characterization of a novel branching pattern in the lipopolysaccharide from nontypeable Haemophilus influenzae. Eur J Biochem 270:2979-91 (2003) PMID:12846831
